2-Dehydro-3,6-dideoxy-6-sulfo-D-galactonate
KEGG compound C23111
Also called: 3-Deoxy-2-ketosulfogalactonate

Pathways:
- Sulfoquinovose metabolism (map00566)
